Organism: Salmonella typhi

Member: Fructose-1,6-bisphosphatase class 1, gene fbp (STY4774), UniProt Q8Z146, EC 3.1.3.11
  beta-D-fructose 1,6-bisphosphate + H2O = beta-D-fructose 6-phosphate + phosphate [RHEA:11064]
  Cofactors: Mg(2+)
  Location: Cytoplasm
  Evidence for the pathway: by sequence model
Member: Phosphoenolpyruvate carboxykinase (ATP), gene pckA (STY4296), UniProt Q8Z216, EC 4.1.1.49
  oxaloacetate + ATP = phosphoenolpyruvate + ADP + CO2 [RHEA:18617]
  Cofactors: Mn(2+)
  Location: Cytoplasm
  Evidence for the pathway: by sequence model
Member: Glucose-6-phosphate isomerase, gene pgi (STY4417), UniProt Q8Z1U7, EC 5.3.1.9
  alpha-D-glucose 6-phosphate = beta-D-fructose 6-phosphate [RHEA:11816]
  Location: Cytoplasm
  Function: Catalyzes the reversible isomerization of glucose-6-phosphate to fructose-6-phosphate.
  Evidence for the pathway: by sequence model
Member: Triosephosphate isomerase, gene tpiA (STY3789), UniProt Q8Z2Y2, EC 5.3.1.1
  D-glyceraldehyde 3-phosphate = dihydroxyacetone phosphate [RHEA:18585]
  Location: Cytoplasm
  Function: Involved in the gluconeogenesis. Catalyzes stereospecifically the conversion of dihydroxyacetone phosphate (DHAP) to D-glyceraldehyde-3-phosphate (G3P).
  Evidence for the pathway: by sequence model

Pathway: gluconeogenesis (carbohydrate biosynthesis) in Salmonella typhi.
